MNXR163408: homomethionine N-monooxygenase

Reaction: an L-N-hydroxypolyhomomethionine (MNXM491477) + [Oxidized NADPH---hemoprotein reductase] (MNXM729103) + H2O (WATER) = an L-polyhomomethionine (MNXM491478) + [Reduced NADPH---hemoprotein reductase] (MNXM728239) + O2 (MNXM735438)
Not balanced or not checked.
Compounds:
- an L-N-hydroxypolyhomomethionine (MNXM491477; chebi:134660), C6H12NO3S, charge -1, SMILES CSCCC[C@H](NO)C(=O)[O-]
- [Oxidized NADPH---hemoprotein reductase] (MNXM729103; keggC:C03161)
- H2O (WATER; mnx:WATER), H2O, charge 0, SMILES [H]O[H]
- an L-polyhomomethionine (MNXM491478; chebi:134631), C6H13NO2S, charge 0, SMILES CSCCC[C@H]([NH3+])C(=O)[O-]
- [Reduced NADPH---hemoprotein reductase] (MNXM728239; keggC:C03024)
- O2 (MNXM735438; chebi:15379), O2, charge 0, SMILES O=O
EC numbers: 1.14.14.42 (homomethionine N-monooxygenase)

The same reaction in each source database:
- KEGG R11647: L-Polyhomomethionine + [Reduced NADPH---hemoprotein reductase] + Oxygen <=> L-N-Hydroxypolyhomomethionine + [Oxidized NADPH---hemoprotein reductase] + H2O
